A human signalling or metabolic network element (an asterisk marks a variant)

[Definition]
Dopamine -- VMAT -> Dopamine(SV)

[Steps]
1. Dopamine is converted or moved to Dopamine(SV) (Dopamine) by VMAT (SLC18A1, SLC18A2).

[Metabolites]
* Dopamine (C03758)

[Genes]
* SLC18A1; solute carrier family 18 member A1 (GeneID 6570)
* SLC18A2; solute carrier family 18 member A2 (GeneID 6571)

The network described above: Transport of dopamine to synaptic vesicle
KEGG network element N01040, Homo sapiens
Type: Reference

[Network maps]
* Dopamine and serotonin metabolism (nt06028)
* Neuroactive ligand signaling (nt06544)
* Parkinson disease (nt06463)

[Pathways]
* Dopaminergic synapse (hsa04728)

[References]
* Wimalasena K. Vesicular monoamine transporters: structure-function, pharmacology, and medicinal chemistry. Med Res Rev 31:483-519 (2011) doi:10.1002/med.20187
* Yaffe D et al. The ins and outs of vesicular monoamine transporters. J Gen Physiol 150:671-682 (2018) doi:10.1085/jgp.201711980
